Organism: Homo sapiens
Source: CORUM
Cell line: Huh7 cells
Purification: anti bait coimmunoprecipitation
Reference: PMID 33893729

Subunits (2):
- PCSK9 (proprotein convertase subtilisin/kexin type 9): Proprotein convertase subtilisin/kexin type 9
- GSTP1 (glutathione S-transferase pi 1): Glutathione S-transferase P

Complex: GSTP1-PCSK9 complex
Low PCSK9 protein expression in primary HCC tissues correlates with worse clinical outcomes. PCSK9 forms a complex with GSTP1 to inhibit HCC cell proliferation, cell cycle progression, and apoptosis. By binding of PCSK9 to GSTP1, PCSK9 promotes the dissociation of GSTP1 dimers and inactivation of JNK signaling, suggesting that PCSK9 might act as a tumor suppressor and could be a therapeutic target in HCC patients (PMID: 33893729).
Functions: regulation of cell migration; regulation of cell population proliferation; regulation of apoptotic process; negative regulation of JNK cascade; regulation of cell cycle
